5-oxo-L-lysine (cpd46875) in ModelSEED biochemistry

formula C6H13N2O3, charge 1, mass 161.18; SMILES [NH3+]CC(=O)CC[C@H]([NH3+])C(=O)[O-]; InChIKey FPWNMEGVZNOPEE-YFKPBYRVSA-O

MetaCyc CPD-24751

Formed in:
- NAD + 5-HYDROXY-L-LYSINE <=> NADH + H+ + 5-oxo-L-lysine (rxn60039)
Consumed in:
- 5-oxo-L-lysine => H2O + H+ + 5-(aminomethyl)-3,4-dihydro-2H-pyrrole-2-carboxylate (rxn57242)
- Nitrite + 5-oxo-L-lysine => 2 H2O + 6-diazo-5-oxo-L-norleucine (rxn58943)